Relations of Homo sapiens MAP2K4 in NCI Pathway Interaction Database, through Pathway Commons
Pathway Commons derived these pairs by rule from the database's reactions. Any PMIDs belong to those reactions, and may not test the pair.

MAP2K4 has its phosphorylation controlled by MAP3K8 [PMID 8131746, 8631303, 9487126, 9891069, 10521444, 17709378].